Organism: Bacillus cereus (strain AH187)

Member: Glycerol-3-phosphate dehydrogenase [NAD(P)+], gene gpsA (BCAH187_A1668), UniProt B7HL15, EC 1.1.1.94
  dihydroxyacetone phosphate + NADH + H(+) => sn-glycerol 3-phosphate + NAD(+) [RHEA:11092]
  dihydroxyacetone phosphate + NADPH + H(+) => sn-glycerol 3-phosphate + NADP(+) [RHEA:11096]
  Location: Cytoplasm
  Function: Catalyzes the reduction of the glycolytic intermediate dihydroxyacetone phosphate (DHAP) to sn-glycerol 3-phosphate (G3P), the key precursor for phospholipid synthesis.
  Evidence for the pathway: by sequence model
Member: Heptaprenylglyceryl phosphate synthase, gene pcrB (BCAH187_A0376), UniProt B7HSW3, EC 2.5.1.n9
  sn-glycerol 1-phosphate + all-trans-heptaprenyl diphosphate = 3-heptaprenyl-sn-glycero-1-phosphate + diphosphate [RHEA:33495]
  Cofactors: Mg(2+)
  Evidence for the pathway: by sequence model

Pathway: glycerophospholipid metabolism (membrane lipid metabolism) in Bacillus cereus (strain AH187).
